MNXR103117: 5-diphosphatidylinositol pentakisphosphate nuclear transport (diffusion)

Reaction: 5-diphospho-1D-myo-inositol 1,2,3,4,6-pentakisphosphate (MNXM1102135) [side 1] = 5-diphospho-1D-myo-inositol 1,2,3,4,6-pentakisphosphate (MNXM1102135) [side 2]
Mass and charge balanced. Transport between compartments.
Compounds:
- 5-diphospho-1D-myo-inositol 1,2,3,4,6-pentakisphosphate (MNXM1102135; chebi:58628), C6H6O27P7, charge -13, SMILES O=P([O-])([O-])O[C@H]1[C@@H](OP(=O)([O-])[O-])[C@H](OP(=O)([O-])[O-])[C@@H](OP(=O)([O-])OP(=O)([O-])[O-])[C@H](OP(=O)([O-])[O-])[C@H]1OP(=O)([O-])[O-]

The same reaction in each source database:
- BiGG PPMI12346Ptn (5-diphosphatidylinositol pentakisphosphate nuclear transport (diffusion)): 5 Diphosphoinositol pentakisphosphate C6H6O27P7 [nucleus] = 5 Diphosphoinositol pentakisphosphate C6H6O27P7 [cytosol]
- VMH PPMI12346Ptn: 5-Diphosphoinositol pentakisphosphate [cytosol] => 5-Diphosphoinositol pentakisphosphate [nucleus]
